Organism: Yersinia pseudotuberculosis serotype I (strain IP32953)

Member: Cysteine desulfuration protein SufE, gene sufE (YPTB2309), UniProt Q66A23
  Location: Cytoplasm
  Function: Participates in cysteine desulfuration mediated by SufS. Cysteine desulfuration mobilizes sulfur from L-cysteine to yield L-alanine and constitutes an essential step in sulfur metabolism for biosynthesis of a variety of sulfur-containing biomolecules. Functions as a sulfur acceptor for SufS, by mediating the direct transfer of the sulfur atom from the S-sulfanylcysteine of SufS, an intermediate product of cysteine desulfuration process.
  Evidence for the pathway: by sequence model
Member: Cysteine desulfurase, gene sufS (YPTB2310), UniProt Q66A22, EC 2.8.1.7, 4.4.1.16
  (sulfur carrier)-H + L-cysteine = (sulfur carrier)-SH + L-alanine [RHEA:43892]
  L-selenocysteine + AH2 = hydrogenselenide + L-alanine + A + H(+) [RHEA:11632]
  Cofactors: pyridoxal 5'-phosphate
  Location: Cytoplasm
  Function: Cysteine desulfurases mobilize the sulfur from L-cysteine to yield L-alanine, an essential step in sulfur metabolism for biosynthesis of a variety of sulfur-containing biomolecules. Component of the suf operon, which is activated and required under specific conditions such as oxidative stress and iron limitation. Acts as a potent selenocysteine lyase in vitro, that mobilizes selenium from L-selenocysteine. Selenocysteine lyase activity is however unsure in vivo.
  Evidence for the pathway: by sequence model

Pathway: iron-sulfur cluster biosynthesis (cofactor biosynthesis) in Yersinia pseudotuberculosis serotype I (strain IP32953).
